Caption: Different molecular mechanisms account for autophagy pathway dysfunction in Huntington's disease (HD). In HD, a polyglutamine-expanded huntingtin (polyQ-Htt) protein is produced and accumulates in cells. The misfoldedpolyQ-htt elicits an endoplasmic reticulum (ER) stress response (A), and through direct inhibition of the ER-associated degradation pathway, impairment of ER-to-Golgi trafficking, and disruption of ER and mitochondrial calcium homeostasis, polyQ-htt ultimately yields ER stress-induced activation of the macroautophagy pathway. PolyQ-htt can sequester mammalian target of rapamycin (mTOR), resulting in disinhibition of macroautophagy; however, macroautophagy functions abnormally in HD, because the mutant polyQ-htt protein prevents recognition and loading of cargo into developing autophagosomes, resulting in an accumulation of autophagic vesicles (AVs) that are relatively empty, in terms of substrates for degradation (B). Lysosomal enzyme activity is reduced in HD, possibly because of an increased burden of reactive oxygen species (ROS), given that HD cells contain markedly increased numbers of lysosomes containing nondegradedlipofuscin (B). PolyQ-htt interacts excessively with Hsc70 and the lysosomal translocation machinery, resulting in diminished chaperone-mediated autophagy function in HD (C). As the amino-terminal fragment of polyQ-htt enters the nucleus, it has been shown to interfere with peroxisome proliferator-activated receptor gamma coactivator 1-α (PGC-1α), a transcriptional co-regulator, recently found to promote transcription factor E-B (TFEB) expression. Thus, polyQ-htt transcriptional dysregulation leads to impaired TFEB transactivation of its target genes, which encode the proteins and enzymes required for autophagosome assembly, autophagosome-lysosome fusion and lysosomaldegradative enzyme activity (D). Hence, polyQ-htt appears capable of undermining autophagy pathway function for two branches of autophagy (macroautophagy and chaperone-mediated autophagy), and can act through multiple mechanisms for macroautophagy inhibition.
Paper: The many faces of autophagy dysfunction in Huntington's disease: from mechanistic pathways to therapeutic opportunities. Constanza J. Cortes, et al. Drug Discov Today. ;19(7):963-971. PMC4096219, F1
Pathway figure: Different molecular mechanisms account for autophagy pathway dysfunction in Huntington's disease (HD)
